Pathway figure: Polyamine metabolic pathway
Paper: Spermine oxidase: A Promising Therapeutic Target for Neurodegeneration in Diabetic Retinopathy. S. Priya Narayanan, et al. Pharmacol Res. ;147:104299-104299. PMC7011157, F1

Caption: The polyamine metabolic pathway. A diagrammatic representation of the synthesis and oxidation of polyamines. Abbreviations used: SMOX, spermine oxidase; APAO, N (1)-acetyl polyamine oxidase; SSAT, spermine spermidine acetyl transferase.
